# 9-cis-β-carotene 9′,10′-cleaving dioxygenase (9-cis-beta-carotene 9',10'-cleavage dioxygenase, CCD7, UniProt Q7XJM2)

Organism: Arabidopsis thaliana
Cofactors: Fe2+
EC: 1.13.11.68

## Function
9-cis-beta-carotene 9',10'-cleavage dioxygenase is also known as carotenoid cleavage dioxygenase 7 (CCD7). The enzyme is located in the chloroplast and catalyzes the second reaction in the 5-deoxystrigol biosynthesis whereby 9-cis-beta-carotene is converted to 9-cis-10'-apo-beta-carotenal. It requires Fe2+ as a cofactor.

## Reactions catalysed
9-cis-β-Carotene + Oxygen => 9-cis-10'-apo-β-carotenal + β-Ionone